indol-3-yl pyruvic acid
Homo sapiens, Comparative Toxicogenomics Database, MeSH C008122

Indol-3-yl pyruvic acid results in increased expression of mRNA:
- CYP1A2 (PMID 38641223)

Interactions in context:
- AHR protein affects the reaction [[indol-3-yl pyruvic acid co-treated with erastin] results in increased expression of SLC7A11 protein] (PMID 38641223)
- 2-methyl-2H-pyrazole-3-carboxylic acid (2-methyl-4-o-tolylazophenyl)amide inhibits the reaction [[indol-3-yl pyruvic acid co-treated with erastin] results in increased expression of SLC7A11 protein] (PMID 38641223)
- [indol-3-yl pyruvic acid co-treated with erastin] results in increased expression of SLC7A11 protein (PMID 38641223)

Effects on cell and tissue processes:
- indol-3-yl pyruvic acid inhibits the reaction [erastin results in decreased cellular metabolic process], in Bronchi, Epithelial Cells, Cell Line, Transformed (PMID 38641223)
- indol-3-yl pyruvic acid results in increased cellular metabolic process, in Bronchi, Epithelial Cells, Cell Line, Transformed (PMID 38641223)
- [shuanghuang shengbai affects indole metabolic process] which affects the abundance of indol-3-yl pyruvic acid, in Lung, Cell Line, Tumor, Serum (PMID 36933457)
